Heterotrimeric GPCR signaling pathway (through Adenosine G alpha s) ( GPCR Adenosine A2A receptor signaling pathway )
Source: INOH, through Pathway Commons. Organism: Homo sapiens.
Pathway Commons derived these pairs by rule from the database's reactions. Any PMIDs belong to those reactions, and may not test the pair. Where INOH names a whole class, such as kinases, every member is listed, tested or not.

Relations between its molecules:
Found in complexes with one another: ADORA2A, GNAS, GNB3, GNGT2 [PMID 14734786, 25733868].
Found in complexes with one another: ADORA2A, GNAS, GNB5, GNGT2 [PMID 14734786, 25733868].

Genes (5): ADORA2A, GNAS, GNB3, GNB5, GNGT2